cbll1
Xenopus laevis, UbiBrowser, known E3 ligase substrates

E3 family: Other

Substrates (1):
- cdh1: PMID 22199232
